cag pathogenicity island protein 6
KEGG ortholog K12091
Symbol: cag6

Pathways:
  Epithelial cell signaling in Helicobacter pylori infection (map05120)

Modules:
  Helicobacter pylori pathogenicity signature, cagA pathogenicity island (M00564)

Functional classification:
  KEGG Orthology (KO) > Brite Hierarchies > Protein families: signaling and cellular processes > Secretion system
  Secretion system > Type IV secretion system > Cag pathogenicity island (PAI) protein

Cross-references:
  TC: 3.A.7.12.1

References:
  Kutter S et al. Protein subassemblies of the Helicobacter pylori Cag type IV secretion system revealed by localization and interaction studies. J Bacteriol 190:2161-71 (2008) doi:10.1128/JB.01341-07
  Fischer W et al. Systematic mutagenesis of the Helicobacter pylori cag pathogenicity island: essential genes for CagA translocation in host cells and induction of interleukin-8. Mol Microbiol 42:1337-48 (2001) doi:10.1046/j.1365-2958.2001.02714.x
